Oxyquinoline
KEGG drug group DG00002

## Members
* D05321  Oxyquinoline (USAN)
* D02414  Oxyquinoline sulfate (NF)

## Comment
* ATC code: A01AB07 D08AH03 G01AC30 R02AA14
